D-alanine biosynthesis in Mycobacterium bovis (strain ATCC BAA-935 / AF2122/97)

Class: Amino-acid biosynthesis

Sub-pathway: D-alanine from L-alanine
Step 1 of 1: Alanine racemase, gene alr (BQ2027_MB3457C), UniProt P0A4X3, EC 5.1.1.1
  L-alanine = D-alanine [RHEA:20249]
  Cofactors: pyridoxal 5'-phosphate
  Evidence for the pathway: by sequence model
